Reaction: H+ + NADPH + O2 + Taxa-4(20),11(12)-dien-5alpha-yl acetate <-> H2O + NADP+ + Taxa-4(20),11(12)-dien-5alpha-acetoxy-10beta-ol (SABIO-RK)